Pathway: 1-deoxy-D-xylulose 5-phosphate biosynthesis
Organism: Xylella fastidiosa (strain Temecula1 / ATCC 700964)

Class: Metabolic intermediate biosynthesis

Sub-pathway: 1-deoxy-D-xylulose 5-phosphate from D-glyceraldehyde 3-phosphate and pyruvate
Step 1 of 1: 1-deoxy-D-xylulose-5-phosphate synthase, gene dxs (PD_1293), UniProt Q87C03, EC 2.2.1.7
  D-glyceraldehyde 3-phosphate + pyruvate + H(+) = 1-deoxy-D-xylulose 5-phosphate + CO2 [RHEA:12605]
  Cofactors: Mg(2+), thiamine diphosphate
  Function: Catalyzes the acyloin condensation reaction between C atoms 2 and 3 of pyruvate and glyceraldehyde 3-phosphate to yield 1-deoxy-D-xylulose-5-phosphate (DXP).
  Evidence for the pathway: by sequence model
